PRKG2 (protein kinase, cGMP-dependent, type II)
Signalling relations curated in SPIKE. Organism: Homo sapiens.

- Upstream: cGMP activates (+) PRKG2 by physical interaction [Taylor 2000, PMID 10864932]